Organism: Homo sapiens
Source: TCDB, family

Members (8):
AKAP5, ANK1, ANK2, ANK3, ASPH, KIDINS220, SHANK3, TRDN

Category: Ankyrin (Ankyrin)